Relations of Homo sapiens SLX4 in PhosphoSitePlus, through Pathway Commons

SLX4 has its phosphorylation controlled by ATM [PMID 17478428]; CDK1 [PMID 36288699].